SynGO synapse annotation of Ina
Organism: Mus musculus
Type: Gene Ontology causal activity model
Rationale: Fig1 shows by quantitative immunoEM that α-internexin is mainly present in the postsynapse.. Experimental description: M&M: "Adult male or female mice of the C57BL/6J-rich strain, aged 3 - 12 months were used in all experiments."

Annotated activities:
1. activity of Ina [PMID 25869803]
   occurs in: postsynapse (part of striatum) [PMID 25869803]

2. activity of Ina [PMID 25869803]
   occurs in: postsynapse (part of neocortex) [PMID 25869803]

Gene products: Ina